Ddx18: innate immunity interactions
Curated in InnateDB. Organism: Mus musculus.

Eed physically associates with Ddx18 (physical association). coimmunoprecipitation, stem cell, embryo, PMID 24457600